Complex: Embryonic hemoglobin complex
Organism: Mus musculus
Complex Portal accession: CPX-2939
Also called: Embryonic haemoglobin complex; Hemoglobin zeta-epsilon complex; Hbz-Hbb-y complex; Hbz-Hbb-y heterotetramer
Assembly: Heterotetramer.

Embryonic hemoglobin zeta-epsilon complex is the embryonic hemoglobin type and expressed predominantly in embryonic erythrocytes. Binds and transports oxygen and carbon dioxide to/from the peripheral tissues. It replaces the early embryonic hemoglobin zeta-beta (CPX-2938) and is replaced by the adult hemoglobin types alpha-beta (CPX-2924, CPX-2922) in late pregnancy. It can be detected for a while in neonates.

Properties: Two zeta chains and two epsilon-Y2 (Hbb-y) chains. These were previously knows as x- and gamma-chains, respectively. Each chain has a heme b group attached to it containing either an Fe2+ or Fe3+ ion. Oxygen only binds to Fe2+ ions, not Fe3+ ions. CO2 binds directly to the protein chains and therefore does not compete with oxygen binding. MW = 64 kD

Gene Ontology: oxygen transporter activity (GO:0005344); carbon dioxide transport (GO:0015670); carbon dioxide binding (GO:1902670); oxygen transport (GO:0015671); hemoglobin complex (GO:0005833); oxygen binding (GO:0019825)

Components:
heme (CHEBI:30413), 4 copies
Hbb-y (Hemoglobin subunit epsilon-Y2, UniProt P02104), 2 copies
Hba-x (Hemoglobin subunit zeta, UniProt P06467), 2 copies

Evidence: biological system reconstruction evidence based on inference from background scientific knowledge used in manual assertion (ECO:0005547)
References: PMID 7008862, PMID 20201948